Pathway: pectin degradation
Organism: Salmonella newport (strain SL254)

Class: Glycan metabolism

Sub-pathway: 2-dehydro-3-deoxy-D-gluconate from pectin
Step 4 of 5: 4-deoxy-L-threo-5-hexosulose-uronate ketol-isomerase, gene kduI (SNSL254_A3249), UniProt B4T512, EC 5.3.1.17
  5-dehydro-4-deoxy-D-glucuronate = 3-deoxy-D-glycero-2,5-hexodiulosonate [RHEA:23896]
  Cofactors: Zn(2+)
  Evidence for the pathway: by sequence model
